A human network variation map (an asterisk marks a variant)

Members:
  Tetrahydrofolate biosynthesis (N01725): Dihydrofolate -- DHFR -> THF
  Folate cycle (N01726): THF -- MTHFD1 -> MTHF -- MTHFR >> MTR -> THF
  THF conversion, THF to 5,10-MTHF (N01869): THF -- FTCD -> 5,10-MTHF
  Demethylation of dimethylglycine (N01867): THF+DMG -- DMGDH -> MTHF+Sarcosine
  Demethylation of sarcosine (N01868): THF+Sarcosine -- SARDH -> MTHF+Gly
  Remethylation, THF to 5-MTHF (N01629): THF -- SHMT >> MTHFR -> 5-MTHF
  Remethylation, Hcy to Met (N01630): Hcy+5-MTHF -- (BHMT1/2,MTR) -> Met+THF
  Glycine metabolism, Ser to Gly (N01791): Ser+THF -- SHMT -> Gly+MTHF

Name of this map: Folate metabolism
KEGG network variation map nt06038, Homo sapiens
Category: Pathway view; Cofactor/vitamin metabolism

Cross-references:
  PATH: hsa00670 hsa00260
  MD: hsa_M00141 hsa_M00974
